KRT16 (keratin 16)
Signalling relations curated in SPIKE. Organism: Homo sapiens.

- Interacts with: TANK (Y2H) [PMID 14743216, 17145710]; TRAF2 [PMID 14743216]